Organisms with evidence: Solanum tuberosum, Avena sativa, Oryza sativa
Source: MetaCyc

Steps:
1. α-linolenate + oxygen => 9(S)-HPOTE (EC 1.13.11.58)
   enzyme: α-linolenate:O2 9S-oxidoreductase [Solanum tuberosum], encoded by LOX1 (O24379); cofactors: Fe3+
   enzyme: α-linolenate 9S-lipoxygenase [Avena sativa], encoded by LOX2 (G1JSL5)
   enzyme: α-linolenate 9S-oxygenase [Solanum tuberosum], encoded by lox1-St-2 (Q9SC16)
   enzyme: α-linolenate 9S-lipoxygenase, gene not recorded
   enzyme: α-linolenate:O2 9S-oxidoreductase [Oryza sativa], encoded by r9-LOX1 (Os03g0699700)
   enzyme: linolenate 9S-lipoxygenase [Avena sativa], encoded by LOX1
2. 9(S)-HPOTE + linoleate => 9(S)-hydroxy-(10E,12Z,15Z)-octadeca-10,12,15-trienoate + vernolate (EC 1.11.2.3)
   enzyme: linoleate 12,13-epoxidase, gene not recorded (protein oat seed peroxygenase)
   enzyme: linoleate 12,13-epoxidase [Avena sativa], encoded by PXG1
3. linoleoyl-CoA + H2O => H+ + linoleate + coenzyme A (EC 3.1.2.-)
   no enzyme is linked to this step in the database

Genes (5): LOX1, LOX2, lox1-St-2, r9-LOX1, PXG1

The pathway described above is: vernolate biosynthesis III

Identifier: PWY-6917
Synonyms: oat seed peroxygenase pathway
Pathway class: Vernolate Biosynthesis
Expected taxonomic range: Viridiplantae
Expected taxonomic range: Viridiplantae
